Guyton Model: red_cells_and_viscosity (CellML model, repository biosimulations/biosimulations-physiome)

Publication: PMID 4334846

This CellML model has been validated. Due to the differences between procedural code (in this case C-code) and declarative languages (CellML), some aspects of the original model were not able to be encapsulated by the CellML model (such as the damping of variables). This may effect the transient behaviour of the model, however the steady-state behaviour would remain the same. The equations in this file and the steady-state output from the model conform to the results from the MODSIM program.
Arthur Guyton (1919-2003) was an American physiologist who became famous for his 1950s experiments in which he studied the physiology of cardiac output and its relationship with the peripheral circulation. The results of these experiments challenged the conventional wisdom that it was the heart itself that controlled cardiac output. Instead Guyton demonstrated that it was the need of the body tissues for oxygen which was the real regulator of cardiac output. The "Guyton Curves" describe the relationship between right atrial pressures and cardiac output, and they form a foundation for understanding the physiology of circulation.
The Guyton model of fluid, electrolyte, and circulatory regulation is an extensive mathematical model of human circulatory physiology, capable of simulating a variety of experimental conditions, and contains a number of linked subsystems relating to circulation and its neuroendocrine control.
This is a CellML translation of the Guyton model of the regulation of the circulatory system. The complete model consists of separate modules each of which characterise a separate physiological subsystems. The Circulation Dynamics is the primary system, to which other modules/blocks are connected. The other modules characterise the dynamics of the kidney, electrolytes and cell water, thirst and drinking, hormone regulation, autonomic regulation, cardiovascular system etc, and these feedback on the central circulation model. The CellML code in these modules is based on the C code from the programme C-MODSIM created by Dr Jean-Pierre Montani.
This particular CellML model describes how the red blood cell volume is considered to be controlled by two principal factors that control the production of erythropoietin: (1) the arterial blood oxygen saturation (OSA) and renal function as determined by renal blood flow (RFN), and (2) the fraction (REK) of the renal mass that is functional.
There are several publications referring to the Guyton model. One of these papers is cited below:
Circulation: Overall Regulation, A.C. Guyton, T.G. Coleman, and H.J. Granger, 1972, Annual Review of Physiology , 34, 13-44. PubMed ID: 4334846

Component red_cells_and_viscosity
  values: VP = 3.00449 litre
Component hematocrit_fraction
  VB = VP + VRC
  HM1 = VRC / VB
  HM = 100 * HM1
Component viscosity_due_to_RBCs
  VIE = HM / ((HMK - HM) * HKM)
Component blood_viscosity
  VIB = VIE + 1.5
  VIM = 0.3333 * VIB
Component oxygen_stimulation
  PO2AM1 = {80 if PO2AMB > 80; otherwise PO2AMB}
  HM3 = (PO2AM1 - 40) * HM
  HM4 = PO2AMB - 40
  HM5 = {0 if HM3 + HM4 < 0; otherwise HM3 + HM4}
  HM7 = HM6 - HM5
Component RBC_production
  RC1 = {0 if HM7 * HM8 * REK + 5e-06 < 0; otherwise HM7 * HM8 * REK + 5e-06}
Component RBC_destruction
  RC2 = VRC * RKC * VIM
Component RBC_volume
  values: VRC = 2.00439 litre
  RCD = RC1 - RC2 + TRRBC
  d(VRC)/dtime = RCD
Component parameter_values
  values: HMK = 90, HKM = 0.53333, PO2AMB = 150 mmHg, HM6 = 1850 mmHg, HM8 = 4.714e-08 L per minute per mmHg, REK = 1, RKC = 5.8e-06 per minute, TRRBC = 0 L per minute